Reaction: sulfate + G13042 = G13041 + H2O
Not balanced or not checked.
Compounds:
- sulfate (MNXM58; chebi:16189), O4S, charge -2, SMILES O=S(=O)([O-])[O-]
- G13042 (MNXM9320; keggG:G13042)
- G13041 (MNXM9303; keggG:G13041)
- H2O (WATER; mnx:WATER), H2O, charge 0, SMILES [H]O[H]

The same reaction in each source database:
- KEGG: G13041 + H2O <=> G13042 + Sulfate

Names: L-iduronate-2-sulfate 2-sulfohydrolase; iduronate-2-sulfatase
EC numbers: 3.1.6.13 (iduronate-2-sulfatase)
Source identifiers: KEGG R07821
MetaNetX MNXR111406
